MNXR195974: kaempferol 4'-O-methyltransferase

Reaction: S-adenosyl-L-homocysteine (MNXM1102167) + H(+) (MNXM1) + prunetin (MNXM9059) = (S)-S-adenosyl-L-methionine (MNXM1363766) + genistein (MNXM1476)
Mass and charge balanced.
Compounds:
- S-adenosyl-L-homocysteine (MNXM1102167; chebi:57856), C14H20N6O5S, charge 0, SMILES NC1=NC=NC2=C1N=CN2[C@@H]1O[C@H](CSCC[C@H]([NH3+])C(=O)[O-])[C@@H](O)[C@H]1O
- H(+) (MNXM1; mnx:PROTON), H, charge 1, SMILES [H+]
- prunetin (MNXM9059; chebi:147403), C16H11O5, charge -1, SMILES COC1=CC([O-])=C2C(=O)C(C3=CC=C(O)C=C3)=COC2=C1
- (S)-S-adenosyl-L-methionine (MNXM1363766; chebi:142094), C15H23N6O5S, charge 1, SMILES C[S@@+](CC[C@H]([NH3+])C(=O)[O-])C[C@H]1O[C@@H](N2C=NC3=C2N=CN=C3N)[C@H](O)[C@@H]1O
- genistein (MNXM1476; chebi:74224), C15H9O5, charge -1, SMILES O=C1C(C2=CC=C(O)C=C2)=COC2=C1C(O)=CC([O-])=C2
EC numbers: 2.1.1.155 (kaempferol 4'-O-methyltransferase)

The same reaction in each source database:
- SABIO-RK 6369: S-Adenosyl-L-methionine + Genistein = S-Adenosyl-L-homocysteine + Prunetin
